Reaction: 8 PMF [side 1] + O2 [side 1] + 2 menaquinol-7 [side 1] = 8 PMF [side 2] + 2 menaquinone-7 [side 1] + 2 H2O [side 1]
Not balanced or not checked. Transport between compartments.
Compounds:
- PMF (MNXM01; mnx:PMF), H, charge 1, SMILES [H+]
- O2 (MNXM735438; chebi:15379), O2, charge 0, SMILES O=O
- menaquinol-7 (named as in the source reaction)
- menaquinone-7 (MNXM12236; chebi:44245), C46H64O2, charge 0, SMILES CC(C)=CCC/C(C)=C/CC/C(C)=C/CC/C(C)=C/CC/C(C)=C/CC/C(C)=C/CC/C(C)=C/CC1=C(C)C(=O)C2=CC=CC=C2C1=O
- H2O (WATER; mnx:WATER), H2O, charge 0, SMILES [H]O[H]

The same reaction in each source database:
- ModelSEED: 0.5 O2 [inside] + 4 H+ [inside] + mql7 [inside] = H2O [inside] + 4 H+ [outside] + Menaquinone 7 [inside]

Names: menauinol oxidase (7:2 protons); CYTB_B3

Source identifiers: ModelSEED rxn10046
MetaNetX MNXR136158
